C1b-C2b:*-*:C2c+C5a-C2c+C2c; C5a-C2c:*-*:C1b+C6a+O5a-C2b+C6a+O1a
KEGG reaction class RC02426 (atom-type changes at the reaction centre, the different atoms and the matched atoms)

[Substrate-product pairs]
  (1E,3E)-4-Hydroxybuta-1,3-diene-1,2,4-tricarboxylate / (1E)-4-Oxobut-1-ene-1,2,4-tricarboxylate

[Reactions]
  (1E)-4-Oxobut-1-ene-1,2,4-tricarboxylate <=> (1E,3E)-4-Hydroxybuta-1,3-diene-1,2,4-tricarboxylate (R07839)

[Pathways]
  Benzoate degradation (rn00362)
  Metabolic pathways (rn01100)
  Microbial metabolism in diverse environments (rn01120)

[Orthologs]
  4-oxalomesaconate tautomerase [EC:5.3.2.8] (K16514)
